Pathway: coenzyme A biosynthesis
Organism: Erwinia tasmaniensis (strain DSM 17950 / CFBP 7177 / CIP 109463 / NCPPB 4357 / Et1/99)

Class: Cofactor biosynthesis

Sub-pathway: CoA from (R)-pantothenate
Step 1 of 5: Pantothenate kinase, gene coaA (ETA_01470), UniProt B2VG89, EC 2.7.1.33
  (R)-pantothenate + ATP = (R)-4'-phosphopantothenate + ADP + H(+) [RHEA:16373]
  Location: Cytoplasm
  Evidence for the pathway: by sequence model
Step 4 of 5: Phosphopantetheine adenylyltransferase, gene coaD (ETA_00700), UniProt B2VF71, EC 2.7.7.3
  (R)-4'-phosphopantetheine + ATP + H(+) = 3'-dephospho-CoA + diphosphate [RHEA:19801]
  Cofactors: Mg(2+)
  Location: Cytoplasm
  Evidence for the pathway: by sequence model
